Curated chemical-gene interactions, Comparative Toxicogenomics Database
Organism: Sus scrofa

Interactions in context:
- 2-aminoacetophenone inhibits the reaction [CYP2E1 protein results in increased hydroxylation of the compound] (PMID 30599194)
- 2-aminoacetophenone inhibits the reaction [[CYP2E1 protein results in increased hydroxylation of the compound] which results in increased chemical synthesis of 4-nitrocatechol] (PMID 30599194)
- CYP2E1 protein results in increased hydroxylation of the compound (PMID 30599194)
- [CYP2E1 protein results in increased hydroxylation of the compound] which results in increased chemical synthesis of 4-nitrocatechol (PMID 30599194)
- Skatole inhibits the reaction [CYP2E1 protein results in increased hydroxylation of the compound] (PMID 30599194)
- Skatole inhibits the reaction [[CYP2E1 protein results in increased hydroxylation of the compound] which results in increased chemical synthesis of 4-nitrocatechol] (PMID 30599194)

Compound: 4-nitrophenol (MeSH C024836)
